Organism: Homo sapiens
Source: HPA subcellular, main location

Members (22):
1. ANKRD31, ARHGAP29, BLTP1, CCDC92, CDKL2, CDKN1B, CEP112, CEP350, CNOT10, DCTN4, DNAJC28, FAM241B, GVQW3, KLHL35, LMNTD1, MYO18B, NEDD1, NEK2, PCDH9, TYSND1, ZBED1, ZNF121

Category: Centrosome;Nucleoplasm